YY1
Type: protein
Organism: Homo sapiens
Identifier: P25490
Protein name: Transcriptional repressor protein YY1

Curated causal relations that act on it:
- FKBP5 (Peptidyl-prolyl cis-trans isomerase FKBP5) up-regulates the activity of YY1 (indirect).
  Evidence (PMID 34589486; Homo sapiens, melanoma cell): FKBP51 Affects the Binding of YY1 Repressor to DR5 Gene. These results suggest that reduced YY1 DNA-binding activity in FKBP51-silenced cells corresponds to reduced YY1 acetylation.
- CBP/p300 (complex: EP300, CREBBP) up-regulates the activity of YY1 by acetylation.
  Evidence (PMID 11486036; in vitro): Previous studies have established that YY1 interacts with histone acetyltransferases p300 and CREB-binding protein (CBP) and histone deacetylase 1 (HDAC1), HDAC2, and HDAC3. Here, we present evidence that the activity of YY1 is regulated through acetylation by p300 and PCAF and through deacetylation by HDACs. YY1 was acetylated in two regions: both p300 and PCAF acetylated the central glycine-lysine-rich domain of residues 170 to 200, and PCAF also acetylated YY1 at the C-terminal DNA-binding zinc finger domain. Acetylation of the central region was required for the full transcriptional repressor activity of YY1 and targeted YY1 for active deacetylation by HDACs.
- SUZ12/EZH2 (complex: SUZ12, EZH2) up-regulates the activity of YY1 by binding.
  Evidence (PMID 20887952; Mus musculus, C2C12 cell, satellite cell): TNF-activated p38a kinase promotes the interaction between YY1 and PRC2, via threonine 372 phosphorylation of EZH2, the enzy- matic subunit of the complex, leading to the for- mation of repressive chromatin on Pax7 promoter.
- AURKB (Aurora kinase B) up-regulates YY1 by phosphorylation at Ser184 (GKKSGKKsYLSGGAG), Ser180 (KKGGGKKsGKKSYLS).
  Evidence (PMID 23226345; Homo sapiens): Aurora b kinase phosphorylates yy1 on serine 184 and to a lesser extent serine 180 at the g2/m stage of the cell cycle (fig. 7). We show that yy1 is rapidly dephosphorylated as the cells exit mitosis, likely by pp1. Also, our data indicates that phosphorylation at serine 180 and serine 184 can affect the dna binding activity of yy1
- CSNK2A1 (Casein kinase II subunit alpha) up-regulates YY1 by phosphorylation at Ser118 (EVVGGDDsDGLRAED).
  Evidence (PMID 23226345; Homo sapiens): More recently, we identified and mapped multiple phosphorylation sites in yy1, including, threonine 39, serine 118, serine 247, threonine 348 and threonine 378. The first kinase proven to phosphorylate yy1 in vivo was plk1, which phosphorylates threonine 39 during g2/m stage of the cell cycle [25]. Ck2_ is another kinase identified as constitutively phosphorylating yy1 at serine 118. This modification protects yy1 cleavage by caspase 7 during apoptosis
- PLK1 (Serine/threonine-protein kinase PLK1) up-regulates YY1 by phosphorylation at Thr39 (PVETIETtVVGEEEE).
  Evidence (PMID 23226345; Homo sapiens): More recently, we identified and mapped multiple phosphorylation sites in yy1, including, threonine 39, serine 118, serine 247, threonine 348 and threonine 378. The first kinase proven to phosphorylate yy1 in vivo was plk1, which phosphorylates threonine 39 during g2/m stage of the cell cycle [25]. Ck2_ is another kinase identified as constitutively phosphorylating yy1 at serine 118. This modification protects yy1 cleavage by caspase 7 during apoptosis
- MYC (Myc proto-oncogene protein) down-regulates the activity of YY1 by binding.
  Evidence (PMID 8266081; Mus musculus, NIH-3T3 cell): Inhibition of transcriptional regulator Yin-Yang-1 by association with c-Myc.Yin-Yang-1 (YY1) regulates the transcription of many genes, including the oncogenes c-fos and c-myc. Depending on the context, YY1 acts as a transcriptional repressor, a transcriptional activator, or a transcriptional initiator. In cotransfections, c-Myc inhibits both the repressor and the activator functions of YY1, which suggests that one way c-Myc acts is by modulating the activity of YY1.
- HDAC1 (Histone deacetylase 1) down-regulates the activity of YY1 by deacetylation.
  Evidence (PMID 11486036; in vitro): Previous studies have established that YY1 interacts with histone acetyltransferases p300 and CREB-binding protein (CBP) and histone deacetylase 1 (HDAC1), HDAC2, and HDAC3. Here, we present evidence that the activity of YY1 is regulated through acetylation by p300 and PCAF and through deacetylation by HDACs. YY1 was acetylated in two regions: both p300 and PCAF acetylated the central glycine-lysine-rich domain of residues 170 to 200, and PCAF also acetylated YY1 at the C-terminal DNA-binding zinc finger domain. Acetylation of the central region was required for the full transcriptional repressor activity of YY1 and targeted YY1 for active deacetylation by HDACs.
- HDAC2 (Histone deacetylase 2) down-regulates the activity of YY1 by deacetylation.
  Evidence (PMID 11486036; in vitro): Previous studies have established that YY1 interacts with histone acetyltransferases p300 and CREB-binding protein (CBP) and histone deacetylase 1 (HDAC1), HDAC2, and HDAC3. Here, we present evidence that the activity of YY1 is regulated through acetylation by p300 and PCAF and through deacetylation by HDACs. YY1 was acetylated in two regions: both p300 and PCAF acetylated the central glycine-lysine-rich domain of residues 170 to 200, and PCAF also acetylated YY1 at the C-terminal DNA-binding zinc finger domain. Acetylation of the central region was required for the full transcriptional repressor activity of YY1 and targeted YY1 for active deacetylation by HDACs.
- HDAC3 (Histone deacetylase 3) down-regulates the activity of YY1 by deacetylation.
  Evidence (PMID 11486036; in vitro): Previous studies have established that YY1 interacts with histone acetyltransferases p300 and CREB-binding protein (CBP) and histone deacetylase 1 (HDAC1), HDAC2, and HDAC3. Here, we present evidence that the activity of YY1 is regulated through acetylation by p300 and PCAF and through deacetylation by HDACs. YY1 was acetylated in two regions: both p300 and PCAF acetylated the central glycine-lysine-rich domain of residues 170 to 200, and PCAF also acetylated YY1 at the C-terminal DNA-binding zinc finger domain. Acetylation of the central region was required for the full transcriptional repressor activity of YY1 and targeted YY1 for active deacetylation by HDACs.
- LYN (Tyrosine-protein kinase Lyn) down-regulates the activity of YY1 by phosphorylation at Tyr8 (MASGDTLyIATDGSE), Tyr254 (SPPDYSEyMTGKKLP), Tyr383 (IHTGDRPyVCPFDGC).
  Evidence (PMID 26198631; Homo sapiens, HEK-293T cell): In the case of Lyn overexpression, single mutations at either tyrosine 8, 254, or 383 severely reduced Lyn-mediated YY1 phosphorylation, suggesting that these three sites may be targets of Lyn in vivo (Fig. 3, A and B).
- SRC (Proto-oncogene tyrosine-protein kinase Src) down-regulates the activity of YY1 by phosphorylation.
  Evidence (PMID 26198631; Homo sapiens, HEK-293T cell): YY1 phosphorylation is mediated by Src family kinases.
- YES1 (Tyrosine-protein kinase Yes) down-regulates the activity of YY1 by phosphorylation.
  Evidence (PMID 26198631; Homo sapiens, HEK-293T cell): YY1 phosphorylation is mediated by Src family kinases.
- SMURF2 (E3 ubiquitin-protein ligase SMURF2) destabilizes YY1 by ubiquitination.
  Evidence (PMID 24803334; Homo sapiens): In addition, Smurf2 decreased the protein half-life and transcriptional activity of YY1. Wild type Smurf2, but not the E3 ubiquitin ligase defective mutant, increased the poly-ubiquitination of YY1.